An enzyme

Reaction:
- UDP-alpha-D-glucose + 7-deoxyloganetin = UDP + 7-deoxyloganin

Reactions in KEGG:
- UDP-glucose + 7-Deoxyloganetin <=> UDP + Deoxyloganin (R10835)

Substrates:
- UDP-alpha-D-glucose; 7-deoxyloganetin

Products:
- UDP; 7-deoxyloganin

Pathways:
- Monoterpenoid biosynthesis (map00902)
- Metabolic pathways (map01100)
- Biosynthesis of secondary metabolites (map01110)

Name of this enzyme: 7-deoxyloganetin glucosyltransferase
EC 2.4.1.324
Class: Transferases > Glycosyltransferases > Hexosyltransferases
Systematic name: UDP-alpha-D-glucose:7-deoxyloganetin O-D-glucosyltransferase
Also called: UDPglucose:iridoid glucosyltransferase; UGT6; UGT85A24

Comment:
- Isolated from the plants Catharanthus roseus (Madagascar periwinkle) and Gardenia jasminoides (cape jasmine). With Gardenia it also acts on genipin. Involved in loganin and secologanin biosynthesis. Does not react with 7-deoxyloganetate. cf. EC 2.4.1.323 7-deoxyloganetic acid glucosyltransferase.

Orthologs:
- 7-deoxyloganetin glucosyltransferase (UGT85A23_24, K21374)

History:
- EC 2.4.1.324 created 2014

References:
- Nagatoshi M et al. Iridoid-specific glucosyltransferase from Gardenia jasminoides. J Biol Chem 286:32866-74 (2011) PMID:21799001
- Asada K et al. A 7-deoxyloganetic acid glucosyltransferase contributes a key step in secologanin biosynthesis in Madagascar periwinkle. Plant Cell 25:4123-34 (2013) PMID:24104568
